Pathway: menaquinone biosynthesis
Organism: Chlorobium phaeovibrioides (strain DSM 265 / 1930) (Prosthecochloris vibrioformis (strain DSM 265))

Class: Quinol/quinone metabolism

Member: 2-succinyl-5-enolpyruvyl-6-hydroxy-3-cyclohexene-1-carboxylate synthase, gene menD (Cvib_0397), UniProt A4SD60, EC 2.2.1.9
  isochorismate + 2-oxoglutarate + H(+) = 5-enolpyruvoyl-6-hydroxy-2-succinyl-cyclohex-3-ene-1-carboxylate + CO2 [RHEA:25593]
  Cofactors: Mg(2+), Mn(2+), thiamine diphosphate
  Function: Catalyzes the thiamine diphosphate-dependent decarboxylation of 2-oxoglutarate and the subsequent addition of the resulting succinic semialdehyde-thiamine pyrophosphate anion to isochorismate to yield 2-succinyl-5-enolpyruvyl-6-hydroxy-3-cyclohexene-1-carboxylate (SEPHCHC).
  Evidence for the pathway: by sequence model
